A glycan

[Properties]
  Mass: 203.2 (PP-Und)
  Composition: (GlcNAc)1 (PP-Und)1

[Pathways]
  Teichoic acid biosynthesis (map00552)

Name of this glycan: N-Acetyl-alpha-D-glucosaminyl-diphospho-ditrans,octacis-undecaprenol
KEGG glycan G13164
Also called: Und-PP-GlcNAc; C55-PP-GlcNAc; (GlcNAc)1 (PP-Und)1

[Comment]
  Same as: C01289

[References]
  Soldo B et al. tagO is involved in the synthesis of all anionic cell-wall polymers in Bacillus subtilis 168. Microbiology 148:2079-87 (2002) PMID:12101296
  Wu X et al. Wall teichoic acids: physiology and applications. FEMS Microbiol Rev 45:fuaa064 (2021) PMID:33270820
  Ginsberg C et al. In vitro reconstitution of two essential steps in wall teichoic acid biosynthesis. ACS Chem Biol 1:25-8 (2006) PMID:17163636
